EC 3.2.1.55: non-reducing end alpha-L-arabinofuranosidase (BRENDA) (part 14 of 17)
Reaction: hydrolysis of terminal non-reducing alpha-L-arabinofuranoside residues in alpha-L-arabinosides

Protein in Corynebacterium alkanolyticum: A0A1W6ALG2, A0A1W6ALG8 [Kuge 2017]
Substrates and products in Corynebacterium alkanolyticum: 4-nitrophenyl alpha-L-arabinofuranoside + H2O -> 4-nitrophenol + alpha-L-arabinofuranose [Kuge 2017]; isoform Abf51A shows slight activity toward arabinoxylooligosaccharides [Kuge 2017]
Inhibitors (-) in Corynebacterium alkanolyticum: D-xylose [Kuge 2017]; L-arabinose (product inhibition; product inhibition) [Kuge 2017]
KM in Corynebacterium alkanolyticum: 0.1 mM for 4-nitrophenyl alpha-L-arabinofuranoside (isoform Abf51B, at pH 7.0 and 40°C) [Kuge 2017]; 0.7 mM for 4-nitrophenyl alpha-L-arabinofuranoside (isoform Abf51A, at pH 7.0 and 40°C) [Kuge 2017]
kcat in Corynebacterium alkanolyticum: 62.9 s-1 for 4-nitrophenyl alpha-L-arabinofuranoside (isoform Abf51B, at pH 7.0 and 40°C) [Kuge 2017]; 149.8 s-1 for 4-nitrophenyl alpha-L-arabinofuranoside (isoform Abf51A, at pH 7.0 and 40°C) [Kuge 2017]
pH optimum in Corynebacterium alkanolyticum: 6 (isoform Abf51A) [Kuge 2017]; 6.5 (isoform Abf51B) [Kuge 2017]
Cloning in Corynebacterium alkanolyticum: expressed in Escherichia coli BL21(DE3) cells [Kuge 2017]
Purification in Corynebacterium alkanolyticum: Ni-NTA column chromatography and HiTrap Q column chromatography [Kuge 2017]
Names used in Corynebacterium alkanolyticum: Abf51A (isoform) [Kuge 2017]; Abf51B (isoform) [Kuge 2017]; arabinofuranosidase [Kuge 2017]

Protein in Geobacillus vulcani: studied in [Suermeli 2019]
Substrates and products in Geobacillus vulcani: 4-nitrophenyl alpha-L-arabinofuranoside + H2O -> 4-nitrophenol + alpha-L-arabinofuranose [Suermeli 2019]
Specific activity in Geobacillus vulcani: 72.066 µmol/min/mg (wild type enzyme, at pH 5.0 and 70°C) [Suermeli 2019]; 142.024 µmol/min/mg (mutant enzyme Q90H/L307S, at pH 5.0 and 70°C) [Suermeli 2019]; 160.991 µmol/min/mg (mutant enzyme L307S, at pH 5.0 and 70°C) [Suermeli 2019]
Variants in Geobacillus vulcani: L307S (the mutant shows almost 2.5fold increased activity and exhibits higher thermal stability but lower alkaline stability compared to the wild type enzyme) [Suermeli 2019]; Q90H/L307S (the mutant shows almost 2.5fold increased activity and exhibits higher thermal stability but lower alkaline stability compared to the wild type enzyme) [Suermeli 2019]
Subunits in Geobacillus vulcani: x * 60000, SDS-PAGE [Suermeli 2019]
pH optimum in Geobacillus vulcani: 5 [Suermeli 2019]
Temperature optimum in Geobacillus vulcani: 70 °C [Suermeli 2019]
pH stability in Geobacillus vulcani: 5-9.6 (the wild type enzyme retains about 20% activity after 100 min at pH 5.0 and 70°C and about 30% activity after 80 min at pH 9.6 and 70°C) [Suermeli 2019]
Thermal stability in Geobacillus vulcani: 70-72 °C (the wild type enzyme retains about 20% activity after 100 min at 70°C, about 20% activity after 40 min at 71°C, and less than 5% activity after 30 min at 72°C) [Suermeli 2019]
Cloning in Geobacillus vulcani: expressed in Escherichia coli BL21(lambdaDE3) cells [Suermeli 2019]
Purification in Geobacillus vulcani: His-tag nickel affinity column chromatography [Suermeli 2019]
Names used in Geobacillus vulcani: ABF [Suermeli 2019]; alpha-L-arabinofuranosidase [Suermeli 2019]

Protein in Hungatella xylanolytica: X5-1, DSM 3808 [Schyns 1994]
Substrates and products in Hungatella xylanolytica: no activity with oat spelt xylan or arabinogalactan, not able to hydrolyse p-nitrophenyl-alpha-L-arabinopyranoside, xylobiose and xylotriose are not hydrolysed [Schyns 1994]; p-nitrophenyl-alpha-L-arabinofuranoside + H2O -> p-nitrophenol + L-arabinose [Schyns 1994]; phenyl alpha-L-arabinofuranoside + H2O => L-arabinose + phenol [Schyns 1994]
KM in Hungatella xylanolytica: 0.5 mM for p-nitrophenyl-alpha-L-arabinofuranoside [Schyns 1994]
Specific activity in Hungatella xylanolytica: 108 µmol/min/mg [Schyns 1994]
Localisation in Hungatella xylanolytica: extracellular [Schyns 1994]
Subunits in Hungatella xylanolytica: hexamer (6 * 61000, SDS-PAGE) [Schyns 1994]
Molecular weight in Hungatella xylanolytica: 61000 Da (6 * 61000, SDS-PAGE) [Schyns 1994]; 364000 Da (gel filtration) [Schyns 1994]
pH optimum in Hungatella xylanolytica: 5.5-6 [Schyns 1994]
Temperature optimum in Hungatella xylanolytica: 50 °C [Schyns 1994]
pH stability in Hungatella xylanolytica: 5.5-9 [Schyns 1994]
Thermal stability in Hungatella xylanolytica: 50 °C (stable up to) [Schyns 1994]
Oxidation stability in Hungatella xylanolytica: O2-stable [Schyns 1994]

Protein in Meripilus giganteus: studied in [Sörensen 2006, Sorensen 2007]
Substrates and products in Meripilus giganteus: 4-nitrophenyl alpha-L-arabinofuranoside + H2O -> 4-nitrophenol + L-arabinofuranose (GH51 alpha-L-arabinofuranosidase) [Sörensen 2006]; arabinoxylan + H2O -> ? (GH51 enzyme catalyses removal of (1,2) and (1,3)-alpha-L-arabinofuranosyl residues from single substituted xylopyranosyls in arabinoxylan. Combinations (50:50) of the GH43 alpha-AraF from Humicola insolens and the GH51 alpha-AraFs from Meripilus giganteus results in a synergistic increase in arabinose release from water-soluble wheat arabinoxylan in extended reactions at pH 6 and 40°C) [Sörensen 2006]; arabinoxylo-oligosaccharides + H2O -> ? (GH51 enzyme catalyses removal of (1,2) and (1,3)-alpha-L-arabinofuranosyl residues from singly substituted xylopyranosyls in arabinoxylan) [Sörensen 2006]
Subunits in Meripilus giganteus: x * 69000, GH51 alpha-L-arabinofuranosidase, SDS-PAGE [Sörensen 2006]
Molecular weight in Meripilus giganteus: 69000 Da (x * 69000, GH51 alpha-L-arabinofuranosidase, SDS-PAGE) [Sörensen 2006]
pH optimum in Meripilus giganteus: 3.8 (release of arabinose from water-soluble wheat arabinoxylan, GH51 alpha-L-arabinofuranosidase) [Sörensen 2006]
Temperature optimum in Meripilus giganteus: 48 °C (release of arabinose from water-soluble wheat arabinoxylan, GH51 alpha-L-arabinofuranosidase) [Sörensen 2006]
Cloning in Meripilus giganteus: GH51 alpha-L-arabinofuranosidase [Sörensen 2006]
Purification in Meripilus giganteus: GH51 alpha-L-arabinofuranosidase [Sörensen 2006]
Application in Meripilus giganteus: degradation (enzymatic hydrolysis of wheat arabinoxylan. Treatment of water-soluble and water-insoluble wheat arabinoxylan with an enzyme cocktail containing a 20%:20%:20%:40% mixture and a 25%:25%:25%:25% mixture, respectively, of the GH43 alpha-L-arabinofuranosidase from Humicola insolens (Abf II), the GH51 alpha-L-arabinofuranosidase from Meripilus giganteus (Abf III), a GH10 endo-1,4-beta-xylanase from Humicola insolens (Xyl III), and a GH3 beta-xylosidase from Trichoderma reesei releases 322 mg of arabinose and 512 mg of xylose per gram of water-soluble wheat arabinoxylan dry matter and 150 mg of arabinose and 266 mg of xylose per gram of water-insoluble wheat arabinoxylan dry matter after 24 h at pH 5, 50°C. A 10%:40%:50% mixture of Abf II, Abf III, and beta-xyl releases 56 mg of arabinose and 91 mg of xylose per gram of vinasse dry matter after 24 h at pH 5, 50°C. The optimal dosages of the enzyme cocktails are determined to be 0.4, 0.3, and 0.2 g enzyme protein per kilogram of substrate dry matter for the water-soluble wheat arabinoxylan, the water-insoluble wheat arabinoxylan, and the vinasse, respectively) [Sorensen 2007]
Names used in Meripilus giganteus: alpha-AraF [Sörensen 2006]; GH51 alpha-L-arabinofuranosidase [Sörensen 2006]; Abf III [Sorensen 2007]; alpha-L-arabinofuranosidase III [Sorensen 2007]

Protein in Halothermothrix orenii: Hore_20580 (B8CZV1) [Hassan 2015]
Substrates and products in Halothermothrix orenii: 4-nitrophenyl alpha-L-arabinofuranoside + H2O -> 4-nitrophenol + alpha-L-arabinofuranose [Hassan 2015]
Metals and ions in Halothermothrix orenii: Ca2+ (stabilization) [Hassan 2015]; Mg2+ (stabilization) [Hassan 2015]; Mn2+ (pH 7.0, adding 2 mM Mn2+ increases the melting temperature of the enzyme from 63°C to 68.5°C) [Hassan 2015]; divalent cation is required [Hassan 2015]
Specific activity in Halothermothrix orenii: 0.017 µmol/min/mg (presence of 4 M NaCl and Mg2+, pH 6.5, 50°C) [Hassan 2015]; 0.036 µmol/min/mg (presence of 4 M NaCl and Mn2+, pH 6.5, 50°C) [Hassan 2015]
Thermal stability in Halothermothrix orenii: 63 °C (melting temperature) [Hassan 2015]; 68.5 °C (melting temperatue, presence of 2 mM Mn2+) [Hassan 2015]; 76 °C (melting temperature, presence of 4 M NaCl and Mn2+ at pH 6.5) [Hassan 2015]
Crystal structure in Halothermothrix orenii: structure at 1.10 A resolution. As for other GH43 members, the enzyme folds as a five-bladed -propeller. The structure features a metal-binding site on the propeller axis, near the active site [Hassan 2015]
Cloning in Halothermothrix orenii: expression in Escherichia coli [Hassan 2015]
Names used in Halothermothrix orenii: AraF43 [Hassan 2015]; Hore_20580 [Hassan 2015]

Protein in Pectobacterium carotovorum: studied in [Kaji 1981, Komae 1982, Le Clinche 1997]; IAM 1024 [Kaji 1984]
Natural substrates and products in Pectobacterium carotovorum: beet arabinan + H2O -> L-arabinose + ? [Kaji 1981, Komae 1982]; beet arabinan + H2O => L-arabinose + ? [Kaji 1984]; beet arabinan + H2O -> arabinotriose + ? [Kaji 1984]
Substrates and products in Pectobacterium carotovorum: inactive on 1,5-arabinan, arabinoxylan, arabinogalactan and p-nitrophenyl alpha-L-arabinofuranoside [Kaji 1984]; phenyl-alpha-L-arabinofuranoside + H2O -> L-arabinose + phenol [Kaji 1984]; phenyl alpha-L-arabinofuranoside + H2O => L-arabinose + phenol [Le Clinche 1997]
Metals and ions in Pectobacterium carotovorum: K+ (2 mM KCl, relative activity 102%) [Kaji 1984]; Mg2+ (MgSO4 2 mM, relative activity 102%) [Kaji 1984]
Inhibitors (-) in Pectobacterium carotovorum: Hg2+ [Kaji 1981, Komae 1982, Kaji 1984, Le Clinche 1997]
Specific activity in Pectobacterium carotovorum: 40 µmol/min/mg [Kaji 1984]
pH optimum in Pectobacterium carotovorum: 6 [Kaji 1981, Kaji 1984]
pH stability in Pectobacterium carotovorum: 5-11 [Kaji 1984]

Protein in Streptomyces sp. JHA19: A0A0K2SQZ9 (isolated from soil in Kagawa University, Japan) [Matsunaga 2015]
Substrates and products in Streptomyces sp. JHA19: 4-nitrophenyl alpha-L-arabinofuranoside + H2O -> 4-nitrophenol + L-arabinofuranose [Matsunaga 2015]; four genes in Streptomyces sp. JHA19 encode Galf-ases. One enzyme (beta-D-galactofuranosidase 2) is a Galf-specific hydrolase, that shows no activity with alpha-L-arabinofuranosides, while the other three (beta-D-galactofuranosidases 1, 3, and 4) are active as alpha-L-arabinofuranosidases (Araf-ases, EC 3.2.1.55) and also as beta-D-galactofuranosidases [Matsunaga 2015]
Function in Streptomyces sp. JHA19: evolution (four genes in Streptomyces sp. JHA19 encode beta-D-galactofuranosidase (Galf-ases). One enzyme (beta-D-galactofuranosidase 2) is a Galf-specific hydrolase, that shows no activity with alpha-L-arabinofuranosides, while the other three (beta-D-galactofuranosidases 1, 3, and 4) are also active as alpha-L-arabinofuranosidases (Araf-ases, EC 3.2.1.55)) [Matsunaga 2015]
pH optimum in Streptomyces sp. JHA19: 5.5 (assay at) [Matsunaga 2015]
Temperature optimum in Streptomyces sp. JHA19: 37 °C (assay at) [Matsunaga 2015]
Cloning in Streptomyces sp. JHA19: orf2812, DNA and amino acid sequence determination and analysis, recombinant expression of N-termially 2 x His6- and Nus-tagged enzyme in Escherichia coli strain BL21(DE3)CodonPlus [Matsunaga 2015]
Purification in Streptomyces sp. JHA19: recombinant N-termially 2 x His6- and Nus-tagged enzyme from Escherichia coli strain BL21(DE3)CodonPlus, by nickel affinity chromatography, tag cleavage by HRV3C protease, followed by nickel affinity chromatography and ultrafiltration [Matsunaga 2015]
Names used in Streptomyces sp. JHA19: Araf-ase [Matsunaga 2015]; beta-D-galactofuranosidase 4 (UniProt) [Matsunaga 2015]; Galf-ase [Matsunaga 2015]; see also EC 3.2.1.146 [Matsunaga 2015]; ORF2812 (locus name) [Matsunaga 2015]

Protein in Streptomyces viridochromogenes: A0A0K2SQX4 (isolated from soil in Kagawa University, Japan) [Matsunaga 2015]
Substrates and products in Streptomyces viridochromogenes: 4-nitrophenyl alpha-L-arabinofuranoside + H2O -> 4-nitrophenol + L-arabinofuranose [Matsunaga 2015]; four genes in Streptomyces sp. JHA19 encode Galf-ases. One enzyme (beta-D-galactofuranosidase 2) is a Galf-specific hydrolase, that shows no activity with alpha-L-arabinofuranosides, while the other three (beta-D-galactofuranosidases 1, 3, and 4) are active as alpha-L-arabinofuranosidases (Araf-ases, EC 3.2.1.55) and also as beta-D-galactofuranosidases [Matsunaga 2015]
Function in Streptomyces viridochromogenes: evolution (four genes in Streptomyces sp. JHA19 encode Galf-ases. One enzyme (beta-D-galactofuranosidase 2) is a Galf-specific hydrolase, that shows no activity with alpha-L-arabinofuranosides, while the other three (beta-D-galactofuranosidases 1, 3, and 4) are also active as alpha-L-arabinofuranosidases (Araf-ases, EC 3.2.1.55)) [Matsunaga 2015]
pH optimum in Streptomyces viridochromogenes: 5.5 (assay at) [Matsunaga 2015]
Temperature optimum in Streptomyces viridochromogenes: 37 °C (assay at) [Matsunaga 2015]
Cloning in Streptomyces viridochromogenes: orf0232, DNA and amino acid sequence determination and analysis, recombinant expression of N-terminally 2 x His6- and Nus-tagged enzyme in Escherichia coli strain BL21(DE3)CodonPlus [Matsunaga 2015]
Purification in Streptomyces viridochromogenes: recombinant N-terminally 2 x His6- and Nus-tagged enzyme from Escherichia coli strain BL21(DE3)CodonPlus, by nickel affinity chromatography, tag cleavage by HRV3C protease, followed by nickel affinity chromatography and ultrafiltration [Matsunaga 2015]
Names used in Streptomyces viridochromogenes: Araf-ase [Matsunaga 2015]; beta-D-galactofuranosidase 1 (UniProt) [Matsunaga 2015]; Galf-ase [Matsunaga 2015]; see also EC 3.2.1.146 [Matsunaga 2015]; ORF0232 (locus name) [Matsunaga 2015]

Protein in Fusarium oxysporum f. sp. dianthi: studied in [Numan 2006, Chacon-Martinez 2004]
Specific activity in Fusarium oxysporum f. sp. dianthi: 1.07 µmol/min/mg (alpha-L-arabinofuranoside) [Chacon-Martinez 2004]
Molecular weight in Fusarium oxysporum f. sp. dianthi: 58000 Da (method not mentioned) [Chacon-Martinez 2004]
pH optimum in Fusarium oxysporum f. sp. dianthi: 4 [Numan 2006, Chacon-Martinez 2004]
Temperature optimum in Fusarium oxysporum f. sp. dianthi: 50 °C [Numan 2006, Chacon-Martinez 2004]
Application in Fusarium oxysporum f. sp. dianthi: biotechnology (degradation of lignocellulose, hemicellulose and pectin) [Numan 2006]; food industry (clarification of fruit juices for wine industry) [Numan 2006]
Names used in Fusarium oxysporum f. sp. dianthi: AbfB [Numan 2006, Chacon-Martinez 2004]; alpha-L-Afase [Numan 2006]; alpha-L-arabinofuranosidase [Numan 2006]; alpha-L-arabinofuranoside arabinofuranohydrolase [Numan 2006]; alpha-L-arabinofuranosidase B [Chacon-Martinez 2004]

Protein in Aspergillus niger KI: studied in [Kaji 1970, Kaneko 1993, Fernandez-Espinar 1994]
Natural substrates and products in Aspergillus niger KI: beet arabinan + H2O => L-arabinose + ? (extracted from beet pulp) [Kaji 1970, Fernandez-Espinar 1994]; gum arabic + H2O -> L-arabinose + ? [Fernandez-Espinar 1994]
Substrates and products in Aspergillus niger KI: 1,5-L-arabinan + H2O => L-arabinose + ? [Kaji 1970]; L-arabinoxylan + H2O => L-arabinose + ? [Kaji 1970]; phenyl alpha-L-arabinofuranoside + H2O => L-arabinose + phenol [Kaji 1970, Kaneko 1993, Fernandez-Espinar 1994]; L-arabinan + H2O -> (1,5-alpha-L-arabinose)25 + ? [Kaneko 1993]; O-beta-D-xylopyranosyl-(1-4-)-O-[alpha-L-arabinofuranosyl-(1-3)]-O-beta-D-xylopyranosyl-(1-4)-D-xylopyranose, O-beta-D-xylopyranosyl-(1-2)-O-alpha-L-arabinofuranosyl-(1-3)-O-beta-D-xylopyranosyl(1-4)-O-beta-D-xylopyranosyl-(1-4)-D-xylopyranose, gum arabic and arabinoxylan are no substrates [Kaneko 1993]; O-alpha-L-arabinofuranosyl-(1-3-)-O-beta-D-xylopyranosyl-(1-4)-D-xylopyranose + H2O -> L-arabinose + O-beta-D-xylopyranosyl-(1-4)-D-xylopyranose [Kaneko 1993]; p-nitrophenyl-alpha-L-arabinofuranoside + H2O -> p-nitrophenol + L-arabinose [Kaneko 1993, Fernandez-Espinar 1994]; L-arabinogalactan + H2O -> L-arabinose + ? [Fernandez-Espinar 1994]

Protein in Streptomyces lividans 66 1326: 66strain 1326 [Manin 1994, Gilead 1995, Nogawa 1999, Debeche 2000, Tsujibo 2002, Shallom 2002a]; abfA (P53627) (66strain 1326) [Matsuo 2000]
Natural substrates and products in Streptomyces lividans 66 1326: beet arabinan + H2O -> L-arabinose + ? [Gilead 1995]
Substrates and products in Streptomyces lividans 66 1326: arabinoxylobiose + H2O -> L-arabinose + xylobiose [Manin 1994]; L-arabinoxylotetraose + H2O -> L-arabinose + ? [Manin 1994]; L-arabinoxylotriose + H2O -> L-arabinose + ? [Manin 1994]; no activity on p-nitrophenyl glycosides like alpha-L-arabinopyranose, beta-D-glucose, beta-D-galactopyranose, beta-D-cellobiose, alpha-L-mannopyranose, oat spelts xylan, xylan or arabinogalactan [Manin 1994]; phenyl alpha-L-arabinofuranoside + H2O => L-arabinose + phenol [Manin 1994, Gilead 1995, Nogawa 1999, Debeche 2000, Matsuo 2000, Tsujibo 2002, Shallom 2002a]; L-arabinan + H2O -> (1,5-alpha-L-arabinose)25 + ? [Gilead 1995, Matsuo 2000]; L-arabinoxylan + H2O => L-arabinose + ? [Nogawa 1999, Debeche 2000, Matsuo 2000, Tsujibo 2002]; p-nitrophenyl-alpha-L-arabinofuranoside + H2O -> p-nitrophenol + L-arabinose [Nogawa 1999, Debeche 2000, Matsuo 2000, Tsujibo 2002, Shallom 2002a]

Protein in Bacillus subtilis F-11: F-11 [Whitaker 1984, Tajana 1992, Kaneko 1994]
Natural substrates and products in Bacillus subtilis F-11: beet arabinan + H2O => L-arabinose + ? [Whitaker 1984]
Substrates and products in Bacillus subtilis F-11: L-arabinan + H2O => (1,5-alpha-L-arabinose)25 + ? [Whitaker 1984, Kaneko 1994]; arabinofuranosidase I does not hydrolyze L-arabinan, arabinofuranosidase II has no activity on polygalacturonic acid, carboxymethylcellulose, larch galactan, citrus pectic galactan or the synthetic substrates p-nitrophenyl derivatives of alpha- and beta-D-xylopyranosides, alpha- and beta-D-glucopyranosides, beta-D-fucopyranoside and beta-D-galactopyranoside [Whitaker 1984]; p-nitrophenyl-alpha-L-arabinofuranoside + H2O -> p-nitrophenol + L-arabinose (arabinofuranosidase I) [Whitaker 1984]; phenyl alpha-L-arabinofuranoside + H2O => L-arabinose + phenol [Whitaker 1984, Tajana 1992, Kaneko 1994]; p-nitrophenyl-alpha-L-arabinofuranoside + H2O -> p-nitrophenol + L-arabinose [Tajana 1992]; O-beta-D-xylopyranosyl-(1-2)-O-alpha-L-arabinofuranosyl-(1-3)-O-beta-D-xylopyranosyl-(1-4)-O-beta-D-xylopyranosyl-(1-4)-D-xylopyranose, arabinoxylan, gum arabic and arabinogalactan are no substrates [Kaneko 1994]; O-alpha-L-arabinofuranosyl-(1-3-)-O-beta-D-xylopyranosyl-(1-4)-D-xylopyranose + H2O -> L-arabinose + O-beta-D-xylopyranosyl-(1-4)-D-xylopyranose [Kaneko 1994]; O-beta-D-xylopyranosyl-(1-4)-[O-alpha-L-arabinofuranosyl-(1-3)]-O-beta-D-xylopyranosyl-(1-4)-D-xylopyranose + H2O -> L-arabinose + O-beta-D-xylopyranosyl-(1-4)-O-beta-D-xylopyranosyl-(1-4)-D-xylopyranose [Kaneko 1994]

Protein in Geobacillus stearothermophilus L1: L1 [Bezalel 1993, Gilead 1995]
Natural substrates and products in Geobacillus stearothermophilus L1: softwood Kraft pulp + H2O -> lignin + ? [Bezalel 1993]; beet arabinan + H2O -> L-arabinose + ? [Gilead 1995]
Substrates and products in Geobacillus stearothermophilus L1: L-arabinogalactan + H2O -> L-arabinose + ? (low activity on the substrate) [Bezalel 1993]; L-arabinoxylan + H2O => L-arabinose + ? (low activity on the substrate) [Bezalel 1993]; p-nitrophenyl-alpha-L-arabinofuranoside + H2O -> p-nitrophenol + L-arabinose [Bezalel 1993]; phenyl alpha-L-arabinofuranoside + H2O => L-arabinose + phenol [Bezalel 1993, Gilead 1995]; carboxymethyl cellulose + H2O -> ? [Gilead 1995]; L-arabinan + H2O -> (1,5-alpha-L-arabinose)25 + ? [Gilead 1995]; no activity detected with beta-L-arabinopyranoside, beta-D-cellobiose, alpha-L-fucopyranoside, beta-L-fucopyranoside, alpha-L-rhamnopyranoside, alpha-L-arabinopyranoside, beta-D-galactopyranoside, beta-D-glucopyranoside, alpha-D-mannopyranoside, beta-D-xylopyranoside and arabinogalactan [Gilead 1995]

Protein in Thermomyces lanuginosus: thermophilic fungus, ABF [El-Gindy 2003]
Localisation in Thermomyces lanuginosus: extracellular [El-Gindy 2003]
Source tissue in Thermomyces lanuginosus: submerged culture, isolated wild strain grown on 2% wheat bran [El-Gindy 2003]
pH optimum in Thermomyces lanuginosus: 4-4.5 [El-Gindy 2003]
Temperature optimum in Thermomyces lanuginosus: 70 °C [El-Gindy 2003]
pH stability in Thermomyces lanuginosus: 3.5-5.5 [El-Gindy 2003]
Thermal stability in Thermomyces lanuginosus: 30-90 °C (stable, half-life 12 h at 70°C, 2 h at 90°C) [El-Gindy 2003]
Storage in Thermomyces lanuginosus: 0-4°C, 100% activity after a month [El-Gindy 2003]
Purification in Thermomyces lanuginosus: 16.94fold from culture supernatant by ammonium sulfate precipitation and chromatographical methods [El-Gindy 2003]
Names used in Thermomyces lanuginosus: ABF [El-Gindy 2003]

Protein in Clostridium cellulovorans: studied in [Numan 2006]
Molecular weight in Clostridium cellulovorans: 138000 Da (method not mentioned) [Numan 2006]
pH optimum in Clostridium cellulovorans: 6 [Numan 2006]
Temperature range in Clostridium cellulovorans: 40-50 °C [Numan 2006]
Application in Clostridium cellulovorans: biotechnology (degradation of lignocellulose, hemicellulose and pectin) [Numan 2006]; food industry (clarification of fruit juices for wine industry) [Numan 2006]
Names used in Clostridium cellulovorans: alpha-L-Afase [Numan 2006]; alpha-L-arabinofuranosidase [Numan 2006]; alpha-L-arabinofuranoside arabinofuranohydrolase [Numan 2006]; rArfA [Numan 2006]

Protein in Thermomicrobia bacterium PRI-1686: thermophilic bacterium, nov. sp. [Numan 2006]
Molecular weight in Thermomicrobia bacterium PRI-1686: 350000 Da (method not mentioned) [Numan 2006]
pH optimum in Thermomicrobia bacterium PRI-1686: 6 [Numan 2006]
Temperature optimum in Thermomicrobia bacterium PRI-1686: 70 °C [Numan 2006]
Application in Thermomicrobia bacterium PRI-1686: biotechnology (degradation of lignocellulose, hemicellulose and pectin) [Numan 2006]; nutrition (clarification of fruit juices for wine industry) [Numan 2006]
Names used in Thermomicrobia bacterium PRI-1686: alpha-L-Afase [Numan 2006]; alpha-L-arabinofuranosidase [Numan 2006]; alpha-L-arabinofuranoside arabinofuranohydrolase [Numan 2006]; AraF [Numan 2006]

Protein in Paenarthrobacter aurescens: studied in [Kurakake 2011]
Substrates and products in Paenarthrobacter aurescens: 4-nitrophenyl alpha-L-arabinofuranoside + H2O -> 4-nitrophenol + alpha-L-arabinofuranose (low alpha-L-arabinofuranosidase activity) [Kurakake 2011]; corn hull arabinoxylan + H2O -> L-arabinose + ? (most efficient substrate for arabinoxylan hydrolase; product: 45.1% release of L-arabinose from 2% (w/v) arabinoxylan after 43 h at pH 7.0 and 40°C) [Kurakake 2011]
pH optimum in Paenarthrobacter aurescens: 7 (around pH 7.0, at 40°C) [Kurakake 2011]
Temperature optimum in Paenarthrobacter aurescens: 50 °C (at pH 7.0) [Kurakake 2011]
pH stability in Paenarthrobacter aurescens: 9.5 (enzyme activity is relatively stable (more than 80% activity remaining) at an alkaline pH up to 9.5) [Kurakake 2011]
Thermal stability in Paenarthrobacter aurescens: 50 °C (enzyme activity is stable under 50°C) [Kurakake 2011]
Names used in Paenarthrobacter aurescens: alpha-L-arabinofuranosidase [Kurakake 2011]; arabinoxylan alpha-L-arabinofuranohydrolase [Kurakake 2011]; arabinoxylan hydrolase [Kurakake 2011]

Protein in Streptomyces chartreusis GS901: GS901 [Matsuo 2000, Beylot 2001b, Tsujibo 2002]; studied in [Numan 2006]
Substrates and products in Streptomyces chartreusis GS901: L-arabinan + H2O -> (1,5-alpha-L-arabinose)25 + ? [Matsuo 2000, Beylot 2001b]; L-arabinogalactan + H2O -> L-arabinose + ? [Matsuo 2000]; L-arabinoxylan + H2O => L-arabinose + ? [Matsuo 2000, Beylot 2001b, Tsujibo 2002]; does not hydrolyse gum arabic or arabinoxylo-oligosaccharides, p-nitrophenyl alpha-arabinopyranoside, p-nitrophenyl-beta-D-xylopyranoside or p-nitrophenyl-beta-D-galactopyranoside [Matsuo 2000]; phenyl alpha-L-arabinofuranoside + H2O => L-arabinose + phenol [Matsuo 2000, Beylot 2001b, Tsujibo 2002]; 2-O-alpha-L-arabinofuranosyl-alpha-L-arabinofuranoside + H2O -> alpha-L-arabinofuranose [Beylot 2001b]; p-nitrophenyl-alpha-L-arabinofuranoside + H2O -> p-nitrophenol + L-arabinose [Beylot 2001b, Tsujibo 2002]

Protein in Trichoderma sp.: studied in [Jung 2005]
Natural substrates and products in Trichoderma sp.: p-nitrophenyl-alpha-L-arabinofuranoside + H2O -> p-nitrophenol + alpha-L-arabinofuranose [Jung 2005]
Metals and ions in Trichoderma sp.: no metal ions required for activity [Jung 2005]
KM in Trichoderma sp.: 0.15 mM for p-nitrophenyl-alpha-L-arabinofuranoside [Jung 2005]
Specific activity in Trichoderma sp.: 239.9 µmol/min/mg (p-nitrophenyl-alpha-L-arabinofuranoside) [Jung 2005]
Molecular weight in Trichoderma sp.: 89000 Da (SDS-PAGE) [Jung 2005]
Purification in Trichoderma sp.: DEAE exchange chromatography and HQ/20 cation exchange chromatography [Jung 2005]
Names used in Trichoderma sp.: AF [Jung 2005]; alpha-L-arabinofuranosidase [Jung 2005]

References:
[Kaji 1970] Kaji, A.; Tagawa, K. Purification, crystallization and amino acid composition of alpha-L-arabinofuranosidase from Aspergillus niger (1970), Biochim. Biophys. Acta, 207, 456-464.
[Kaji 1981] Kaji, A.; Sato, M.; Tsutsui, Y. An alpha-L-arabinofuranosidase produced by wild-type Streptomyces sp. No. 17-1 (1981), Agric. Biol. Chem., 45, 925-931.
[Komae 1982] Komae, K.; Kaji, A.; Sato, M. An alpha-L-arabinofuranosidase from Streptomyces purpurascens IFO 3389 (1982), Agric. Biol. Chem., 46, 1899-1905.
[Kaji 1984] Kaji, A.; Shimokawa, K. New exo-type arabinase from Erwinia carotovora IAM 1024 (1984), Agric. Biol. Chem., 48, 67-72.
[Whitaker 1984] Whitaker, J.R. Pectic substances, pectic enzymes and haze formation in fruit juices (1984), Enzyme Microb. Technol., 6, 341-349.
[Tajana 1992] Tajana, E.; Fiechter, A.; Zimmermann, W. Purification and characterization of two alpha-L-arabinofuranosidases from Streptomyces diastaticus (1992), Appl. Environ. Microbiol., 58, 1447-1450.
[Bezalel 1993] Bezalel, L.; Shoham, Y.; Rosenberg, E. Characterization and delignification activity of a thermostable alpha-L-arabinofuranosidase from Bacillus stearothermophilus (1993), Appl. Microbiol. Biotechnol., 40, 57-62.
[Kaneko 1993] Kaneko, S.; Shimasaki, T.; Kusakabe, I. Purification and properties of intracellular alpha-L-arabinofuranosidase from Aspergillus niger 5-16 (1993), Biosci. Biotechnol. Biochem., 57, 1161-1165.
[Manin 1994] Manin, C.; Shareek, F.; Morosoli, R.; Klueppel, D. Purification and characterization of an alpha-L-arabinofuranosidase from Streptomyces lividans 66 and DNA sequence of the gene (abfA) (1994), Biochem. J., 302, 443-449.
[Schyns 1994] Schyns, P.J.Y.M.J.; de Frankrijker, J.; Zehnder, A.J.B.; Stams, A.J.M. Production, purification and characterization of an alpha-L-arabinofuranosidase from Bacteroides xylanolyticus X5-1 (1994), Appl. Microbiol. Biotechnol., 42, 548-554.
[Fernandez-Espinar 1994] Fernandez-Espinar, M.T.; Pena, J.L.; Pinaga, F.; Valles, S. alpha-L-arabinofuranosidase production by Aspergillus nidulans (1994), FEMS Microbiol. Lett., 115, 107-112.
[Kaneko 1994] Kaneko, S.; Sano, M.; Kusakabe, I. Purification and some properties of alpha-L-arabinofuranosidase from Bacillus subtilis 3-6 (1994), Appl. Environ. Microbiol., 60, 3425-3428.
[Gilead 1995] Gilead, S.; Shoham, Y. Purification and characterization of alpha-L-arabinofuranosidase from Bacillus stearothermophilus T-6 (1995), Appl. Environ. Microbiol., 61, 170-174.
[Le Clinche 1997] Le Clinche, F.; Pinaga, F.; Ramon, D.; Valles, S. alpha-L-arabinofuranosidases from Aspergillus terreus with potential application in enology: Induction, purification, and characterization (1997), J. Agric. Food Chem., 45, 2379-2383.
[Nogawa 1999] Nogawa, M.; Yatsui, K.; Tomioka, A.; Okada, H.; Morikawa, Y. An alpha-L-arabinofuranosidase from Trichoderma reesei containing a noncatalytic xylan-binding domain (1999), Appl. Environ. Microbiol., 65, 3964-3968.
[Debeche 2000] Debeche, T.; Cummings, N.; Connerton, I.; Debeire, P.; O'Donohue, M.J. Genetic and biochemical characterization of a highly thermostable alpha-L-arabinofuranosidase from Thermobacillus xylanilyticus (2000), Appl. Environ. Microbiol., 66, 1734-1736.
[Matsuo 2000] Matsuo, N.; Kaneko, S.; Kuno, A.; Kobayashi, H.; Kusakabe, I. Purification, characterization and gene cloning of two alpha-L-arabinofuranosidases from Streptomyces chartreusis GS901 (2000), Biochem. J., 346, 9-15.
[Beylot 2001b] Beylot, M.H.; McKie, V.A.; Voragen, A.G.J.; Doeswijk-Voragen, C.H.L.; Gilbert, H.J. The Pseudomonas cellulosa glycoside hydrolase family 51 arabinofuranosidase exhibits wide substrate specificity (2001), Biochem. J., 358, 607-614.
[Tsujibo 2002] Tsujibo, H.; Takada, C.; Wakamatsu, Y.; Kosaka, M.; Tsuji, A.; Miyamoto, K.; Inamori, Y. Cloning and expression of an alpha-L-arabinofuranosidase gene (stxIV) from Streptomyces thermoviolaceus OPC-520 (2002), Biosci. Biotechnol. Biochem., 66, 434-438.
[Shallom 2002a] Shallom, D.; Belakhov, V.; Solomon, D.; Gilead-Gropper, S.; Baasov, T.; Shoham, G.; Shoham, Y. The identification of the acid-base catalyst of alpha-arabinofuranosidase from Geobacillus stearothermophilus T-6, a family 51 glycoside hydrolase (2002), FEBS Lett., 514, 163-167.
[El-Gindy 2003] El-Gindy, A.A.; Saad, R.R. An alpha-L-arabinofuranosidase production by a thermophilic fungus, Thermomyces lanuginosus (2003), Ann. Microbiol., 53, 437-445.
[Jung 2005] Jung, B.R.; Kim, B.G.; Lee, Y.J.; Ahn, J. Purification and characterization of alpha-L-arabinosidase from Trichoderma sp. SY (2005), Agric. Chem. Biotechnol., 48, 7-10.
[Numan 2006] Numan, M.T.; Bhosle, N.B. alpha-L-Arabinofuranosidases: the potential applications in biotechnology (2006), J. Ind. Microbiol. Biotechnol., 33, 247-260.
[Chacon-Martinez 2004] Chacon-Martinez, C.A.; Anzola, J.M.; Rojas, A.; Hernandez, F.; Junca, H.; Ocampo, W.; Del Portillo, P. Identification and characterization of the alpha-L-arabinofuranosidase B of Fusarium oxysporum f. sp. dianthi (2004), Physiol. Mol. Plant Pathol., 64, 201-208.
[Sörensen 2006] Sörensen, H.R.; Jörgensen, C.T.; Hansen, C.H.; Jörgensen, C.I.; Pedersen, S.; Meyer, A.S. A novel GH43 alpha-L-arabinofuranosidase from Humicola insolens: mode of action and synergy with GH51 alpha-L-arabinofuranosidases on wheat arabinoxylan (2006), Appl. Microbiol. Biotechnol., 73, 850-861.
[Sorensen 2007] Sorensen, H.R.; Pedersen, S.; Jorgensen, C.T.; Meyer, A.S. Enzymatic hydrolysis of wheat arabinoxylan by a recombinant "minimal" enzyme cocktail containing beta-xylosidase and novel endo-1,4-beta-xylanase and alpha-L-arabinofuranosidase activities (2007), Biotechnol. Prog., 23, 100-107.
[Kurakake 2011] Kurakake, M.; Takao, J.; Asano, O.; Tanimoto, H.; Komaki, T. Production of L-arabinose from corn hull arabinoxylan by Arthrobacter aurescens MK5 alpha-L-arabinofuranosidase (2011), J. Food Sci., 76, C231-C235.
[Hassan 2015] Hassan, N.; Kori, L.D.; Gandini, R.; Patel, B.K.; Divne, C.; Tan, T.C. High-resolution crystal structure of a polyextreme GH43 glycosidase from Halothermothrix orenii with alpha-L-arabinofuranosidase activity (2015), Acta Crystallogr. Sect. F, 71, 338-345.
[Kuge 2017] Kuge, T.; Watanabe, A.; Hasegawa, S.; Teramoto, H.; Inui, M. Functional analysis of arabinofuranosidases and a xylanase of Corynebacterium alkanolyticum for arabinoxylan utilization in Corynebacterium glutamicum (2017), Appl. Microbiol. Biotechnol., 101, 5019-5032 .
[Suermeli 2019] Suermeli, Y.; Ilgue, H.; Sanli-Mohamed, G. Improved activity of alpha-L-arabinofuranosidase from Geobacillus vulcani GS90 by directed evolution Investigation on thermal and alkaline stability (2019), Biotechnol. Appl. Biochem., 66, 101-107 .
[Matsunaga 2015] Matsunaga, E.; Higuchi, Y.; Mori, K.; Yairo, N.; Oka, T.; Shinozuka, S.; Tashiro, K.; Izumi, M.; Kuhara, S.; Takegawa, K. Identification and characterization of a novel galactofuranose-specific beta-D-galactofuranosidase from Streptomyces species (2015), PLoS ONE, 10, e0137230 .